Reaction: D-2,6-diaminohexanoic acid 5,6-aminomutase
KEGG reaction R02852

Equation:
D-Lysine <=> (2R,5S)-2,5-Diaminohexanoate

Compounds:
* D-Lysine (C00739, C6H14N2O2)
* (2R,5S)-2,5-Diaminohexanoate (C05161, C6H14N2O2)

Substrate-product pairs:
* D-Lysine / (2R,5S)-2,5-Diaminohexanoate (RC00719)

Pathways:
* Lysine degradation (map00310)
* D-Amino acid metabolism (map00470)
* Metabolic pathways (map01100)

Enzymes:
* 5.4.3.5 D-ornithine 4,5-aminomutase (EC 5.4.3.3)

Orthologs:
* beta-lysine 5,6-aminomutase alpha subunit (kamD, K01844)
* beta-lysine 5,6-aminomutase beta subunit (kamE, K18011)

Cross-references:
* RHEA: 18244
